Possible Homo sapiens genes, matched automatically to the figure's text: MAPK10, MAPK14, TF, NFE2L2, NFIX, JUNB, CYBA, NFKB1, FOS, XDH, SP1, CYP1A1, MAOA, GSR, CAT, HMOX1, GSTT2, TXN2, GPX1, MGST1, TXNRD1, GPX3, SOD1, TXNRD2, SOD2, GCLC, UGT1A6, SOD3, MT1X, NOX4

Caption: Graphic representation of relative gene expression between skin and blood CLA+ CD8+ T cells in the Oxidative Stress pathway (WP408) using PathVisio 3.2.1 and WikiPathways. Similar results were found for CD4+ T cells and for regulatory T cells (data not shown). Red-green colour bar denotes magnitude of log2fold-change (green = upregulated in skin, red = upregulated in blood). TF = transcription factor.
Paper: Transcriptional Analysis of T Cells Resident in Human Skin. Jane Li, et al. PLoS One. 2016;11(1):e0148351. PMC4732610, F6
Pathway figure: Transcriptional Analysis of T Cells Resident in Human Skin
